CP-640186
Homo sapiens, Comparative Toxicogenomics Database, MeSH C500312

Effects on cell and tissue processes:
- [CP-640186 results in decreased triglyceride biosynthetic process] which results in decreased abundance of and results in decreased secretion of Triglycerides, in Hep G2 Cells (PMID 12842871)
